Tetrahydrofolate interconversion in Campylobacter jejuni subsp. jejuni serotype O:2 (strain ATCC 700819 / NCTC 11168)

Class: One-carbon metabolism

Member: Bifunctional protein FolD, gene folD (Cj0855), UniProt Q0PA35, EC 1.5.1.5, 3.5.4.9
  (6R)-5,10-methylene-5,6,7,8-tetrahydrofolate + NADP(+) = (6R)-5,10-methenyltetrahydrofolate + NADPH [RHEA:22812]
  (6R)-5,10-methenyltetrahydrofolate + H2O = (6R)-10-formyltetrahydrofolate + H(+) [RHEA:23700]
  Evidence for the pathway: by sequence model
Member: Serine hydroxymethyltransferase, gene glyA (Cj0402), UniProt P24531, EC 2.1.2.1
  (6R)-5,10-methylene-5,6,7,8-tetrahydrofolate + glycine + H2O = (6S)-5,6,7,8-tetrahydrofolate + L-serine [RHEA:15481]
  Cofactors: pyridoxal 5'-phosphate
  Location: Cytoplasm
  Function: Catalyzes the reversible interconversion of serine and glycine with tetrahydrofolate (THF) serving as the one-carbon carrier. This reaction serves as the major source of one-carbon groups required for the biosynthesis of purines, thymidylate, methionine, and other important biomolecules. Also exhibits THF-independent aldolase activity toward beta-hydroxyamino acids, producing glycine and aldehydes, via a retro-aldol mechanism.
  Evidence for the pathway: by sequence model
